RUFY1-AS1 (Homo sapiens): relations recorded in Comparative Toxicogenomics Database

RUFY1-AS1 is affected by aristolochic acid A [PMID 33212167].